Schematic diagram depicting the experimental workflow employed in this study to investigate cholangiocarcinoma and its molecular mechanisms
Integrin αvβ3 is a Potential Therapeutic Target in Cholangiocarcinoma. Fitria Sari Wulandari, et al. Int J Med Sci. 2026;23(3). PMC12964564, F1

Schematic diagram depicting the experimental workflow employed in this study to investigate cholangiocarcinoma and its molecular mechanisms. The schematic diagram illustrates the integrated in silico, in vitro, and in vivo approaches used in this study. Computational analyses were conducted to examine differential gene expression, protein interactions, immune infiltration, and survival correlations using tools such as GEPIA2, UALCAN, STRING, and the Human Protein Atlas. Drug sensitivity, molecular docking, and pathway analysis were performed using GDSC2 and MetaCore to explore potential therapeutic targets. In vitro experiments included cell culture, transfection, and functional assays, such as cell viability and Western blot analysis, to validate computational findings and investigate key molecular mechanisms in cholangiocarcinoma
